Data on one enzyme class from the literature (BRENDA)

Natural substrates and products:
- UDP-N-acetyl-alpha-D-glucosamine + trans,octacis-decaprenyl phosphate -> UMP + N-acetyl-alpha-D-glucosaminyl-diphospho-trans,octacis-decaprenol; Escherichia coli, Mycobacterium tuberculosis, Mycolicibacterium smegmatis, Mycolicibacterium smegmatis mc(2)155 / ATCC 700084, Mycobacterium tuberculosis H37Rv [Mitachi 2016]

Substrates and products:
- specificity of WecA against truncated prenyl phosphates, overview; Mycobacterium tuberculosis, Mycobacterium tuberculosis H37Rv [Mitachi 2016]
- specificity of WecA against truncated prenyl phosphates, overview. Decaprenyl phosphate and undecaprenyl phosphate are equally effective, no activity with substrates that have shorter prenyl chains; Escherichia coli, Mycolicibacterium smegmatis, Mycolicibacterium smegmatis mc(2)155 / ATCC 700084 [Mitachi 2016]
- UDP-N-acetyl-alpha-D-glucosamine + trans,octacis-decaprenyl phosphate <=> UMP + N-acetyl-alpha-D-glucosaminyl-diphospho-trans,octacis-decaprenol; Mycolicibacterium smegmatis, Mycobacterium tuberculosis, Mycolicibacterium smegmatis mc(2)155 / ATCC 700084 [Jin 2010]

Metals and ions:
- Mg2+ (required); Escherichia coli, Mycobacterium tuberculosis, Mycolicibacterium smegmatis [Mitachi 2016]

Inhibitors (-):
- poor inhibition by caprazamycin B; Mycobacterium tuberculosis [Ishizaki 2013]
- synthesis and evaluation of a series of capuramycin analogues as WecA enzyme inhibitors. No inhibition by capuramycin, UT-01309, and SQ641; Escherichia coli, Mycolicibacterium smegmatis [Mitachi 2016]
- CPZEN-45 (a caprazamycin derivative, CPZEN-45 shows excellent antitubercular activity against not only drug-sensitive strains but also some multidrug-resistant tuberculosis and extensively drug-resistant tuberculosis strains); Mycobacterium tuberculosis [Ishizaki 2013]
- DMSO (50% inhibition at 10% v/v, no inhibition at 2.86% v/v); Escherichia coli, Mycolicibacterium smegmatis [Mitachi 2016]
- Rifampin (the sensitivity of wild-type mc2155 strain against rifampin is enhanced in the presence of low concentrations of tunicamycin, a natural WecA inhibitor. An enzyme knockdown mutant strain also shows increased sensitivity to rifampin); Mycolicibacterium smegmatis [Xu 2016]
- tunicamycin; Mycobacterium tuberculosis, Mycolicibacterium smegmatis [Mitachi 2016, Xu 2016, Ishizaki 2013]
- tunicamycin (complete inhibition at 0.02 mg/ml, 36% at 20 ng/ml); Escherichia coli [Mitachi 2016]
- UT-01320; Mycolicibacterium smegmatis [Mitachi 2016]
- UT-01320 (a selective WecA inhibitor that kills both replicating and non-replicating Mycobacterium tuberculosis cells at 0.0015-0.00258 mg/ml , respectively); Mycobacterium tuberculosis [Mitachi 2016]
- UT-01320 (complete inhibition at 0.02 mg/ml, 42% at 20 ng/ml); Escherichia coli [Mitachi 2016]
- UT-03325; Mycolicibacterium smegmatis [Mitachi 2016]
- UT-03325 (55% inhibition at 0.02 mg/ml, 30% at 20 ng/ml); Escherichia coli [Mitachi 2016]
- UT-03328; Mycolicibacterium smegmatis [Mitachi 2016]
- UT-03328 (60.5% inhibition at 0.02 mg/ml, no inhibition at 20 ng/ml); Escherichia coli [Mitachi 2016]
- UT-03347; Mycolicibacterium smegmatis [Mitachi 2016]
- UT-03347 (80.5% inhibition at 0.02 mg/ml, 11% at 20 ng/ml); Escherichia coli [Mitachi 2016]
- Vancomycin (weak inhibition); Mycobacterium tuberculosis [Ishizaki 2013]

IC50:
- IC50 for tunicamycin is 120 ng/ml at pH 8.0 37°C; Escherichia coli [Mitachi 2016]
- IC50 for tunicamycin is 590 ng/ml at pH 8.0 37°C; Mycolicibacterium smegmatis [Mitachi 2016]
- 0.00004 mM for CPZEN-45 (pH and temperature not specified in the publication); Mycobacterium tuberculosis [Ishizaki 2013]
- 0.004 mM for Vancomycin (pH and temperature not specified in the publication); Mycobacterium tuberculosis [Ishizaki 2013]

KM:
- Michaelis-Menten enzyme kinetics; Escherichia coli, Mycobacterium tuberculosis, Mycolicibacterium smegmatis [Mitachi 2016]

Function:
- malfunction (a Mycobacterium smegmatis wecA knockdown strain regulated by antisense RNA has a decreased growth rate and the amount of live bacterial cells drops. In addition, the wecA knockdown strain exhibits dramatically morphological alterations. The wecA knockdown strain is more sensitive to rifampin, compared with the wecA normal-expression strain); Mycolicibacterium smegmatis [Xu 2016]
- malfunction (inhibition of WecA will block the entire biosynthesis of essential cell wall components of Mtb in both replicating and non-replicating states); Mycobacterium tuberculosis [Mitachi 2016]
- malfunction (the disruption of MSMEG 4947 in the Mycobaterium smegmatis genome results in the loss of viability at 42°C and causes drastic morphological changes like pear shape and larger diameter); Mycolicibacterium smegmatis [Jin 2010]
- metabolism (the enzyme catalyzes the first step in the biosynthesis of lipopolysaccharide O-antigen); Mycolicibacterium smegmatis, Mycobacterium tuberculosis [Jin 2010]
- metabolism (the enzyme is involved in the biosynthesis of the mycolylarabinogalactan of the cell wall of Mycobacterium tuberculosis); Mycobacterium tuberculosis [Ishizaki 2013]
- physiological function (WecA catalyzes the transformation from UDP-N-acetyl-alpha-D-glucosamine to N-acetyl-alpha-D-glucosaminyl-diphospho-trans,octacis-decaprenol the first membrane-anchored glycophospholipid that is responsible for the biosynthesis of mycolylarabinogalactan); Mycobacterium tuberculosis [Mitachi 2016]
- physiological function (wecA is an essential gene for mycobacterial growth); Mycolicibacterium smegmatis [Xu 2016]

Variants:
- construction of a Mycobacterium smegmatis wecA knockdown strain by using a tetracycline-inducible expression vector pMind, the expression of WecA is regulated by antisense RNA; Mycolicibacterium smegmatis [Xu 2016]

pH optimum:
- 8 (assay at); Escherichia coli, Mycobacterium tuberculosis, Mycolicibacterium smegmatis [Mitachi 2016]

Temperature optimum:
- 37 °C (assay at); Escherichia coli, Mycobacterium tuberculosis, Mycolicibacterium smegmatis [Mitachi 2016]

Cloning:
- expressed in wecA-defective Escherichia coli MV501 cells; Mycolicibacterium smegmatis, Mycobacterium tuberculosis [Jin 2010]
- gene wecA, recombinant expression in Mycobacterium smegmatis strain 8a10; Mycobacterium tuberculosis [Ishizaki 2013]
- gene wecA, recombinant overexpression in Escherichia coli strain BL21; Escherichia coli [Mitachi 2016]

Purification:
- preparation of membrane fraction; Mycobacterium tuberculosis, Mycolicibacterium smegmatis [Mitachi 2016]

Application:
- drug development (enzyme WecA is a promising target for the development of antituberculous drugs as a countermeasure of drug resistant tuberculosis); Mycobacterium tuberculosis [Ishizaki 2013]
- drug development (the enzyme is a target for development of drugs); Mycobacterium tuberculosis [Mitachi 2016]

Enzyme: EC 2.7.8.35: UDP-N-acetylglucosamine-decaprenyl-phosphate N-acetylglucosaminephosphotransferase.
MetaCyc pathways: mycolyl-arabinogalactan-peptidoglycan complex biosynthesis
Protein:
- Mycobacterium tuberculosis, Mycolicibacterium smegmatis, Mycolicibacterium smegmatis mc(2)155 / ATCC 700084 [Jin 2010]
- wecA (A0R211) (gene wecA); Mycolicibacterium smegmatis, Mycolicibacterium smegmatis mc(2)155 / ATCC 700084 [Mitachi 2016, Xu 2016]
- wecA (P0AC78) (gene wecA); Escherichia coli [Mitachi 2016]
- wecA (P9WMW5) (gene wecA); Mycobacterium tuberculosis, Mycobacterium tuberculosis H37Rv [Mitachi 2016]
- wecA (P9WMW5) (gene wecA or Rv1302 or Rfe); Mycobacterium tuberculosis, Mycobacterium tuberculosis H37Rv [Ishizaki 2013]
Names used:
- decaprenyl-phosphate N-acetylglucosaminephosphotransferase (UniProt); Mycobacterium tuberculosis [Ishizaki 2013]
- GlcNAc-1-phosphate transferase; Mycobacterium tuberculosis [Ishizaki 2013]
- MSMEG 4947; Mycolicibacterium smegmatis [Jin 2010]
- MSMEG_4947 (locus name); Mycolicibacterium smegmatis [Xu 2016]
- N-acetylglucosamine-1-phosphate transferase; Mycolicibacterium smegmatis [Xu 2016]
- polyprenyl phosphate-GlcNAc-1-phosphate transferase; Escherichia coli, Mycobacterium tuberculosis, Mycolicibacterium smegmatis [Mitachi 2016]
- Rv1302; Mycobacterium tuberculosis [Jin 2010]
- UDP-GlcNAc: undecaprenyl phosphate GlcNAc-1-phosphate transferase; Mycolicibacterium smegmatis, Mycobacterium tuberculosis [Jin 2010]
- WecA; Mycolicibacterium smegmatis, Mycobacterium tuberculosis, Escherichia coli [Jin 2010, Mitachi 2016, Xu 2016, Ishizaki 2013]

References:
[Jin 2010] Jin, Y.; Xin, Y.; Zhang, W.; Ma, Y. Mycobacterium tuberculosis Rv1302 and Mycobacterium smegmatis MSMEG 4947 have WecA function and MSMEG 4947 is required for the growth of M. smegmatis (2010), FEMS Microbiol. Lett., 310, 54-61.
[Mitachi 2016] Mitachi, K.; Siricilla, S.; Yang, D.; Kong, Y.; Skorupinska-Tudek, K.; Swiezewska, E.; Franzblau, S.G.; Kurosu, M. Fluorescence-based assay for polyprenyl phosphate-GlcNAc-1-phosphate transferase (WecA) and identification of novel antimycobacterial WecA inhibitors (2016), Anal. Biochem., 512, 78-90.
[Xu 2016] Xu, L.; Qian, L.; Kang, J.; Sha, S.; Xin, Y.; Lu, S.; Ma, Y. Down-regulation of N-acetylglucosamine-1-phosphate transferase (WecA) enhanced the sensitivity of Mycobacterium smegmatis against rifampin (2016), J. Appl. Microbiol., 121, 966-972.
[Ishizaki 2013] Ishizaki, Y.; Hayashi, C.; Inoue, K.; Igarashi, M.; Takahashi, Y.; Pujari, V.; Crick, D.C.; Brennan, P.J.; Nomoto, A. Inhibition of the first step in synthesis of the mycobacterial cell wall core, catalyzed by the GlcNAc-1-phosphate transferase WecA, by the novel caprazamycin derivative CPZEN-45 (2013), J. Biol. Chem., 288, 30309-30319.